D-sorbitol degradation II

Organism: Escherichia coli K-12 MG1655
Source: EcoCyc 27.1

Identifier: SORBDEG-PWY
Pathway class: Sugar Alcohols Degradation
Part of: superpathway of hexitol degradation (bacteria)
Linked pathways: keto-D-fructose 6-phosphate -> glycolysis II (from fructose 6-phosphate) -> glycolysis I (from glucose 6-phosphate); D-sorbitol 6-phosphate -> sorbitol-specific PTS enzyme II; β-D-fructofuranose 6-phosphate -> glycolysis II (from fructose 6-phosphate) -> glycolysis I (from glucose 6-phosphate)
Evidence: experimental
References: PMID 1100602

Summary:
Of the six existing hexitols only three (D-mannitol, D-sorbitol [glucitol], and galactitol [owing to symmetry, D- and L-galactitol are identical]) occur naturally and each of these can be utilized by E. coli K-12 as a total source of carbon and energy. Each enters the cell via a specific phosphotransferase system so the first intracellular species is the 6-phospho derivative. D-sorbitol-6-phosphate is converted by a single dehydrogenase reaction to the glycolytic intermediate, D-fructose-6-phosphate and hence flows through the pathways of central metabolism to satisfy the cell's need for precursor metabolites, reducing power, and metabolic energy.

NAD+-dependent sorbitol-6-phosphate dehydrogenase reversibly converts cytoplasmic D-sorbitol 6-phosphate to the glycolytic intermediate D-fructose 6-phosphate. This enzyme is encoded in the E. coli chromosomal gut (srl) operon [PMID 16791965].

Review: Mayer, C. and W. Boos, Hexose/Pentose and Hexitol/Pentitol Metabolism. EcoSal Module 3.4.1

Reaction steps:
1. D-sorbitol 6-phosphate + NAD+ <=> keto-D-fructose 6-phosphate + NADH + H+ (EC 1.1.1.140; SORB6PDEHYDROG-RXN)
   enzyme: sorbitol-6-phosphate 2-dehydrogenase, encoded by srlD (b2705); inhibited by N-ethylmaleimide, 5-phospho-D-arabinonohydroxamate, D-mannopyranose 6-phosphate, diethylpyrocarbonate, 5-phospho-D-arabinonate; Km keto-D-fructose 6-phosphate 568 µM, D-sorbitol 6-phosphate 3300 µM, NAD+ 200 µM, NADH 25 µM; evidence: experimental, PMID 6384188, 16791965

Genes (1): srlD
